LSECtin-BTN3A3 axis promotes breast cancer stemness in vitro
LSECtin on tumor-associated macrophages enhances breast cancer stemness via interaction with its receptor BTN3A3. Di Liu, et al. Cell Res. 2019 May;29(5):365-378. PMC6796923, F4

The LSECtin-BTN3A3 axis promotes breast cancer stemness in vitro. a Sphere-forming assay showing the representative mean number of spheres of BTN3A3-KD cells (231-sh3 and 231-sh4) or control cells (231-NC) in primary and secondary passaged cultures stimulated with LSECtin-Fc or control-IgG (n = 3 each). One of three experiments is shown. b, d Real-time analysis of the expression of Cd90, Nanog, Oct4 and Sox2 in 231-NC and 231-sh4 mammosphere cultures with LSECtin-Fc or control-IgG (b); with or without primary WT-TAMs or KO-TAMs (d) (n = 3 each). The gene expression shown in Fig. of 231 cells co-cultured with TAMs in a contact fashion is shown for reference. One of three experiments is shown. c Sphere-forming assay showing the representative mean number of spheres. 231-NC cells, 231-sh4 were stimulated with LSECtin-Fc or control-IgG (100 ng/ml). Isotype control mAb, anti-BTN3A3 (5E08) mAb, Anti-LSECtin mAb, BTN3A1-Fc, BTN3A3-Fc or 224-Fc at the same concentration (10 μg/ml) were added to the culture medium (n = 3 each). One of three experiments is shown. e Real-time analysis of the expression of Cd90, Nanog, Oct4 and Sox2 in 231-NC and 231-sh4 mammosphere cultures with or without THP-1-control or THP-1-LSECtin cells (n = 3 each). Anti-BTN3A3 (5E08) mAb or isotype control mAb at the same concentration (10 μg/ml) were added to culture medium to interrupt the LSECtin-BTN3A3 axis. The gene expression shown in Fig. of 231 cells co-cultured with THP-1 cells in a contact fashion is shown for reference. One of three experiments is shown. f, g Sphere-forming assay showing the representative mean number of spheres formed by BT474 cells overexpressing BTN3A3, BTN3A3 deletions, mutants, chimeric proteins or vector in primary passaged cultures stimulated with LSECtin-Fc recombinant protein or control-IgG (f); with anti-BTN3A3 (31H03) mAb in a concentration gradient (g) (n = 4 each). One of three experiments is shown. h 231-NC or 231-sh4 cells stimulated with anti-BTN3A3 (31H03) agonist mAb at 10 μg/ml were lysed and fractionated to obtain cell extracts for WB. JAK, p-JAK, STAT3 and p-STAT3 were immunoblotted to demonstrate signal transduction pathway activation. HSP70 served as a control. i BT474 cells overexpressing vector, BTN3A1, BTN3A3 or BTN3A3 chimeric proteins stimulated with anti-BTN3A3 (31H03) mAb at 10 μg/ml were lysed and fractionated to obtain cell extracts for WB. STAT3 and p-STAT3 were immunoblotted to demonstrate signal transduction pathway activation. HSP70 served as a control. Data are presented as the mean ± SD. *P < 0.05, **P < 0.01, ***P < 0.001 (unpaired Student’s t test for a, c, f). See also , Fig.

Candidate Homo sapiens genes, from OCR of the figure and alias matching: NANOG, SOX2, TAM, BTN3A1, BTN3A3
